Organism: Homo sapiens

Regulation collected from pathway and interaction resources:
RTN4 (Reticulon-4) activates [this gene product] [CellTalkDB, EMBRACE, Fantom5, HPMR, HPRD, Ramilowski2015, STRING, Wang, connectomeDB2020, iTALK; PMID 11201742, 15694322, 16]
ADGRB1 (Adhesion G protein-coupled receptor B1) acts on [this gene product] [CellPhoneDB, connectomeDB2020; PMID 30477585]
LGI1 (Leucine-rich glioma-inactivated protein 1) acts on [this gene product] [connectomeDB2020; PMID 20463223]
OMG (Oligodendrocyte-myelin glycoprotein) acts on [this gene product] [CellTalkDB, Fantom5, Ramilowski2015, connectomeDB2020, iTALK, talklr; PMID 12068310]
Binding partners, no direction known: NGFR [HINT, HPRD; PMID 14966521, 15953414, 12422217]

Intercellular roles and location: adhesion, cell adhesion, cell surface, cell surface ligand, extracellular, intracellular, plasma membrane, plasma membrane peripheral, receptor, transmembrane

Target: RTN4R
Identifier: Q9BZR6
Protein name: Reticulon-4 receptor